serC regulon
Roseobacter sp. MED193, RegPrecise 3

Biological process: Serine biosynthesis
Regulator family: RF00517
Regulog: serC - Rhodobacterales
Regulator type: RNA regulatory element
Size: 2 genes in 1 operons
Method: comparative genomics reconstruction; positions are relative to the first gene's start codon

Regulated operons:
Operon serC-serA
  Element: GCGGCGGGACACCCT... at -53 (score 66.7)
  serC (MED193_13323): Phosphoserine aminotransferase (EC 2.6.1.52)
  serA (MED193_13318): D-3-phosphoglycerate dehydrogenase (EC 1.1.1.95)
